The Apoptosis Cell Death Regulator (ACDR) Family (TC 8.A.217)
============================================================

Transporter Classification Database family. Class 8: Accessory Factors Involved in Transport; subclass 8.A: Auxiliary transport proteins. 1 transport systems.

8.A.217.1.1  The massive protein machine that regulates cell death/apoptosis, BIRC6 is a subunit of 4857 aas with one BIR domain. The complex regulates several caspases (caspase3, caspase7 and caspase9 as well as Omi; see below), BIRC6, SMAC, several IAPs (inhibitors of apoptosis), and ACDR (Apoptosis Cell Death Regulator).
Example: Regulator of Cell Death and Apoptosis BIRC6, 4857 aas, Q9NR09 Caspase3, CPP3, 277 aas, P42574 Caspase7, CPP7, 303 aas, P55210 Caspase9, CPP9, 416 aas, P55211 HTRA2 apoptosis serine protease, 458 aas, O43464 SMAC (Second Mitochondria-derived Activator of Caspases) IAPs (Inhibitors of Apoptosis) - contain 1 - n baculoviral IAP repeats (BIRs)
Proteins: BIRC6 (Q9NR09) - Dual E2 ubiquitin-conjugating enzyme/E3 ubiquitin-protein ligase BIRC6 - Homo sapiens (Human) - 1 TMS; CASP3 (P42574) - Caspase-3 - Homo sapiens (Human) - Cytoplasm; CASP7 (P55210) - Caspase-7 - Homo sapiens (Human); CASP9 (P55211) - Caspase-9 - Homo sapiens (Human) - 1 TMS; HTRA2 (O43464) - Serine protease HTRA2, mitochondrial - Homo sapiens (Human) - 2 TMS